Diethylnitrosamine (part 12 of 18)
Rattus norvegicus, Comparative Toxicogenomics Database, MeSH D004052

- [indole-3-carbinol co-treated with Diethylnitrosamine co-treated with Acetylcysteine] results in decreased expression of OR5P53 mRNA (PMID 22129741)
- [indole-3-carbinol co-treated with Diethylnitrosamine co-treated with Acetylcysteine] results in decreased expression of OR6B13 mRNA (PMID 22129741)
- [indole-3-carbinol co-treated with Diethylnitrosamine co-treated with Acetylcysteine] results in decreased expression of OR6D13 mRNA (PMID 22129741)
- [indole-3-carbinol co-treated with Diethylnitrosamine co-treated with Acetylcysteine] results in decreased expression of OR6D13C mRNA (PMID 22129741)
- [indole-3-carbinol co-treated with Diethylnitrosamine] results in increased expression of OR6E1 mRNA (PMID 22129741)
- [indole-3-carbinol co-treated with Diethylnitrosamine co-treated with Acetylcysteine] results in decreased expression of OR7E166 mRNA (PMID 22129741)
- Acetylcysteine inhibits the reaction [[indole-3-carbinol co-treated with Diethylnitrosamine] results in increased expression of OR7G29 mRNA] (PMID 22129741)
- [indole-3-carbinol co-treated with Diethylnitrosamine co-treated with Acetylcysteine] results in decreased expression of OR7G29 mRNA (PMID 22129741)
- [indole-3-carbinol co-treated with Diethylnitrosamine] results in increased expression of OR7G29 mRNA (PMID 22129741)
- [indole-3-carbinol co-treated with Diethylnitrosamine co-treated with Acetylcysteine] results in decreased expression of OR8B9 mRNA (PMID 22129741)
- [indole-3-carbinol co-treated with Diethylnitrosamine co-treated with Acetylcysteine] results in decreased expression of OR8G2C mRNA (PMID 22129741)
- [indole-3-carbinol co-treated with Diethylnitrosamine] results in increased expression of OR8H10C mRNA (PMID 22129741)
- [indole-3-carbinol co-treated with Diethylnitrosamine] results in increased expression of OR9R3C mRNA (PMID 22129741)
- [Diethylnitrosamine co-treated with beta-Naphthoflavone] results in decreased expression of OR9S23B mRNA (PMID 18164116)
- [Diethylnitrosamine co-treated with Clofibric Acid] affects the expression of ORMDL2 mRNA (PMID 17602206)
- [Diethylnitrosamine co-treated with beta-Naphthoflavone] results in decreased expression of OSGIN1 mRNA (PMID 18164116)
- [Phenobarbital co-treated with Diethylnitrosamine] results in decreased expression of OTC protein (PMID 20935162)
- [indole-3-carbinol co-treated with Diethylnitrosamine co-treated with Acetylcysteine] results in decreased expression of OTOA mRNA (PMID 22129741)
- [indole-3-carbinol co-treated with Diethylnitrosamine] results in increased expression of OTUD1 mRNA (PMID 22129741)
- [indole-3-carbinol co-treated with Diethylnitrosamine co-treated with Acetylcysteine] results in decreased expression of P2RX5 mRNA (PMID 22129741)
- [Diethylnitrosamine co-treated with Clofibric Acid] affects the expression of PA2G4 mRNA (PMID 17602206)
- [Diethylnitrosamine co-treated with Clofibric Acid] affects the expression of PABPC1 mRNA (PMID 17602206)
- [Diethylnitrosamine co-treated with Phenobarbital] results in increased expression of PABPN1 mRNA (PMID 25374375)
- [Diethylnitrosamine co-treated with Phenobarbital] results in increased methylation of PABPN1 promoter (PMID 25374375)
- [indole-3-carbinol co-treated with Diethylnitrosamine] results in increased expression of PAFAH2 mRNA (PMID 22129741)
- [Diethylnitrosamine co-treated with Clofibric Acid] affects the expression of PAH mRNA (PMID 17602206)
- [Diethylnitrosamine co-treated with Clofibric Acid] affects the expression of PAICS mRNA (PMID 17602206)
- [indole-3-carbinol co-treated with Diethylnitrosamine co-treated with Acetylcysteine] results in decreased expression of PAK6 mRNA (PMID 22129741)
- [indole-3-carbinol co-treated with Diethylnitrosamine] results in increased expression of PALS2 mRNA (PMID 22129741)
- [Diethylnitrosamine co-treated with beta-Naphthoflavone] results in increased expression of PANX2 mRNA (PMID 18164116)
- [indole-3-carbinol co-treated with Diethylnitrosamine] results in increased expression of PANX2 mRNA (PMID 22129741)
- [Diethylnitrosamine co-treated with Clofibric Acid] affects the expression of PAPSS2 mRNA (PMID 17602206)
- [indole-3-carbinol co-treated with Diethylnitrosamine co-treated with Acetylcysteine] results in decreased expression of PAQR9 mRNA (PMID 22129741)
- [Diethylnitrosamine co-treated with caffeic acid phenethyl ester] results in decreased expression of PARD3 mRNA (PMID 20360939)
- [indole-3-carbinol co-treated with Diethylnitrosamine] results in increased expression of PARD6B mRNA (PMID 22129741)
- [Diethylnitrosamine co-treated with Clofibric Acid] affects the expression of PARP1 mRNA (PMID 17602206)
- [Diethylnitrosamine co-treated with Clofibric Acid] affects the expression of PARP9 mRNA (PMID 17602206)
- [Diethylnitrosamine co-treated with beta-Naphthoflavone] results in decreased expression of PBSN mRNA (PMID 18164116)
- [indole-3-carbinol co-treated with Diethylnitrosamine] results in increased expression of PBXIP1 mRNA (PMID 22129741)
- [Diethylnitrosamine co-treated with beta-Naphthoflavone] results in increased expression of PCDHA4 mRNA (PMID 18164116)
- [Diethylnitrosamine co-treated with beta-Naphthoflavone] results in increased expression of PCDHB12 mRNA (PMID 18164116)
- [Diethylnitrosamine co-treated with caffeic acid phenethyl ester] results in decreased expression of PCK1 mRNA (PMID 20360939)
- [Diethylnitrosamine co-treated with Thioacetamide] results in decreased expression of PCK1 mRNA (PMID 28943392)
- [Diethylnitrosamine co-treated with beta-Naphthoflavone] results in increased expression of PCLAF mRNA (PMID 18164116)
- [2-aminofluorene co-treated with Diethylnitrosamine] results in increased expression of PCNA protein (PMID 20452335)
- 2-aminofluorene promotes the reaction [Diethylnitrosamine results in increased expression of PCNA protein] (PMID 19052882)
- [Ascorbic Acid co-treated with kojic acid co-treated with Diethylnitrosamine] results in increased expression of PCNA protein (PMID 18544905)
- brucine inhibits the reaction [Diethylnitrosamine results in increased expression of PCNA protein] (PMID 24060683)
- [Carbon Tetrachloride co-treated with Diethylnitrosamine] results in increased expression of PCNA protein (PMID 28935427)
- chrysin inhibits the reaction [[Diethylnitrosamine co-treated with ferric nitrilotriacetate] results in increased expression of PCNA protein] (PMID 23194824)
- citral inhibits the reaction [Diethylnitrosamine results in increased expression of PCNA protein] (PMID 32302048)
- Dietary Fats promotes the reaction [Diethylnitrosamine results in increased expression of PCNA protein] (PMID 19004024)
- [Diethylnitrosamine co-treated with 2-Acetylaminofluorene] results in increased expression of PCNA protein (PMID 17393424, 23665045)
- [Diethylnitrosamine co-treated with alpha-hexachlorocyclohexane] results in decreased expression of PCNA protein (PMID 16246485)
- [Diethylnitrosamine co-treated with alpha-hexachlorocyclohexane] results in increased expression of PCNA protein (PMID 16246485)
- [Diethylnitrosamine co-treated with Carbon Tetrachloride] results in increased expression of PCNA mRNA (PMID 29923357)
- [Diethylnitrosamine co-treated with Cyclohexanols] results in increased expression of PCNA protein (PMID 17393424)
- [Diethylnitrosamine co-treated with Dietary Fats] results in increased expression of PCNA protein (PMID 19551842)
- [Diethylnitrosamine co-treated with ferric nitrilotriacetate] results in increased expression of PCNA protein (PMID 23194824)
- [Diethylnitrosamine co-treated with malachite green] results in increased expression of PCNA protein (PMID 11831363, 12616621)
- [Diethylnitrosamine co-treated with metanil yellow] results in increased expression of PCNA protein (PMID 11831363, 12616621)
- [Diethylnitrosamine co-treated with Phenobarbital] results in increased expression of PCNA protein (PMID 19409407, 20935162)
- Diosmin inhibits the reaction [[Diethylnitrosamine co-treated with 2-Acetylaminofluorene] results in increased expression of PCNA protein] (PMID 23665045)
- [ferric nitrilotriacetate co-treated with Diethylnitrosamine] results in increased expression of PCNA mRNA (PMID 21907755)
- [ferric nitrilotriacetate co-treated with Diethylnitrosamine] results in increased expression of PCNA protein (PMID 21907755)
- formylchromone analog inhibits the reaction [Diethylnitrosamine results in increased expression of PCNA mRNA] (PMID 24954034)
- formylchromone analog inhibits the reaction [Diethylnitrosamine results in increased expression of PCNA protein] (PMID 24954034)
- geraniol inhibits the reaction [Diethylnitrosamine results in increased expression of PCNA protein] (PMID 27046949)
- geraniol inhibits the reaction [[ferric nitrilotriacetate co-treated with Diethylnitrosamine] results in increased expression of PCNA mRNA] (PMID 21907755)
- geraniol inhibits the reaction [[ferric nitrilotriacetate co-treated with Diethylnitrosamine] results in increased expression of PCNA protein] (PMID 21907755)
- Hesperidin inhibits the reaction [[Carbon Tetrachloride co-treated with Diethylnitrosamine] results in increased expression of PCNA protein] (PMID 28935427)
- Lycopene inhibits the reaction [[Diethylnitrosamine co-treated with Dietary Fats] results in increased expression of PCNA protein] (PMID 19551842)
- malachite green promotes the reaction [Diethylnitrosamine results in increased expression of PCNA protein] (PMID 10906429)
- metanil yellow promotes the reaction [Diethylnitrosamine results in increased expression of PCNA protein] (PMID 10906429)
- Phenobarbital promotes the reaction [Diethylnitrosamine results in increased expression of PCNA protein] (PMID 10906429)
- Plant Extracts inhibits the reaction [[Diethylnitrosamine co-treated with Carbon Tetrachloride] results in increased expression of PCNA mRNA] (PMID 29923357)
- Plant Extracts inhibits the reaction [[Diethylnitrosamine co-treated with Dietary Fats] results in increased expression of PCNA protein] (PMID 19551842)
- Plant Extracts inhibits the reaction [Diethylnitrosamine results in increased expression of PCNA protein] (PMID 19551842)
- Polyphenols inhibits the reaction [Diethylnitrosamine results in increased expression of PCNA protein] (PMID 24511000)
- Proliferating Cell Nuclear Antigen inhibits the reaction [Diethylnitrosamine results in increased expression of PCNA protein] (PMID 24012840)
- pyrazolanthrone inhibits the reaction [Diethylnitrosamine results in increased expression of PCNA protein] (PMID 19418558)
- Resveratrol inhibits the reaction [Diethylnitrosamine results in increased expression of PCNA protein] (PMID 19073162)
- Silymarin inhibits the reaction [[Diethylnitrosamine co-treated with Carbon Tetrachloride] results in increased expression of PCNA mRNA] (PMID 29923357)
- Tea inhibits the reaction [Diethylnitrosamine results in increased expression of PCNA protein] (PMID 24511000)
- thymoquinone inhibits the reaction [[Diethylnitrosamine co-treated with Carbon Tetrachloride] results in increased expression of PCNA mRNA] (PMID 29923357)
- Vanadium inhibits the reaction [Diethylnitrosamine results in increased expression of PCNA protein] (PMID 16878318)
- zerumbone inhibits the reaction [[2-aminofluorene co-treated with Diethylnitrosamine] results in increased expression of PCNA protein] (PMID 20452335)
- [Diethylnitrosamine co-treated with beta-Naphthoflavone] results in increased expression of PCOLCE mRNA (PMID 18164116)
- [Diethylnitrosamine co-treated with Clofibric Acid] affects the expression of PCOLCE mRNA (PMID 17602206)
- [Diethylnitrosamine co-treated with beta-Naphthoflavone] results in increased expression of PCP4 mRNA (PMID 18164116)
- [Diethylnitrosamine co-treated with Thioacetamide] results in increased expression of PCP4 mRNA (PMID 28943392)
- [indole-3-carbinol co-treated with Diethylnitrosamine] results in increased expression of PCP4L1 mRNA (PMID 22129741)
- [Diethylnitrosamine co-treated with caffeic acid phenethyl ester] results in decreased expression of PCSK1N mRNA (PMID 20360939)
- caffeic acid phenethyl ester inhibits the reaction [Diethylnitrosamine results in increased expression of PCSK2 mRNA] (PMID 20360939)
- [Diethylnitrosamine co-treated with caffeic acid phenethyl ester] results in increased expression of PCSK6 mRNA (PMID 20360939)
- [Diethylnitrosamine co-treated with beta-Naphthoflavone] results in increased expression of PCSK9 mRNA (PMID 18164116)
- [Diethylnitrosamine co-treated with Clofibric Acid] affects the expression of PCTP mRNA (PMID 17602206)
- [Diethylnitrosamine co-treated with Clofibric Acid] affects the expression of PDCD11 mRNA (PMID 17602206)
- [Diethylnitrosamine co-treated with Clofibric Acid] affects the expression of PDCD4 mRNA (PMID 17602206)
- [Diethylnitrosamine co-treated with Clofibric Acid] affects the expression of PDCD6 mRNA (PMID 17602206)
- [Diethylnitrosamine co-treated with Phenobarbital] results in increased expression of PDCL3 mRNA (PMID 25374375)
- [Diethylnitrosamine co-treated with Phenobarbital] results in increased methylation of PDCL3 promoter (PMID 25374375)
- [Diethylnitrosamine co-treated with Clofibric Acid] affects the expression of PDE2A mRNA (PMID 17602206)
- [indole-3-carbinol co-treated with Diethylnitrosamine co-treated with Acetylcysteine] results in decreased expression of PDE6B mRNA (PMID 22129741)
- [Diethylnitrosamine co-treated with beta-Naphthoflavone] results in decreased expression of PDGFA mRNA (PMID 18164116)
- [Diethylnitrosamine co-treated with caffeic acid phenethyl ester] results in increased expression of PDGFRB mRNA (PMID 20360939)
- [2-Acetylaminofluorene co-treated with Diethylnitrosamine] results in increased expression of PDIA3 mRNA (PMID 16158176)
- [Diethylnitrosamine co-treated with 2-Acetylaminofluorene] results in increased expression of PDIA3 mRNA (PMID 14656948)
- [Diethylnitrosamine co-treated with kojic acid co-treated with Diethylnitrosamine] results in decreased expression of PDIA3 mRNA (PMID 18544905)
- [Diethylnitrosamine co-treated with Clofibric Acid] affects the expression of PDIA5 mRNA (PMID 17602206)
- morin inhibits the reaction [Diethylnitrosamine results in increased expression of PDK1 protein modified form] (PMID 19931519)
- [indole-3-carbinol co-treated with Diethylnitrosamine] results in increased expression of PDK3 mRNA (PMID 22129741)
- [Diethylnitrosamine co-treated with beta-Naphthoflavone] results in decreased expression of PDK4 mRNA (PMID 18164116)
- [Diethylnitrosamine co-treated with Phenobarbital] results in decreased expression of PDK4 mRNA (PMID 25374375)
- [Diethylnitrosamine co-treated with Phenobarbital] results in increased methylation of PDK4 promoter (PMID 25374375)
- [indole-3-carbinol co-treated with Diethylnitrosamine co-treated with Acetylcysteine] results in decreased expression of PDK4 mRNA (PMID 22129741)
- [Diethylnitrosamine co-treated with beta-Naphthoflavone] results in increased expression of PDLIM3 mRNA (PMID 18164116)
- [Diethylnitrosamine co-treated with Clofibric Acid] affects the expression of PDZK1 mRNA (PMID 17602206)
- [Diethylnitrosamine co-treated with Clofibric Acid] affects the expression of PEBP1 mRNA (PMID 17602206)
- FR 118487 inhibits the reaction [Diethylnitrosamine results in increased expression of PECAM1 protein] (PMID 19394651)
- [Diethylnitrosamine co-treated with Thioacetamide] results in decreased expression of PEMT mRNA (PMID 28943392)
- [Diethylnitrosamine co-treated with beta-Naphthoflavone] results in increased expression of PER2 mRNA (PMID 18164116)
- [Diethylnitrosamine co-treated with caffeic acid phenethyl ester] results in decreased expression of PER3 mRNA (PMID 20360939)
- Acetylcysteine inhibits the reaction [[indole-3-carbinol co-treated with Diethylnitrosamine] results in increased expression of PEX11A mRNA] (PMID 22129741)
- [Diethylnitrosamine co-treated with beta-Naphthoflavone] results in decreased expression of PEX11A mRNA (PMID 18164116)
- [indole-3-carbinol co-treated with Diethylnitrosamine co-treated with Acetylcysteine] results in decreased expression of PEX11A mRNA (PMID 22129741)
- [indole-3-carbinol co-treated with Diethylnitrosamine] results in increased expression of PEX11A mRNA (PMID 22129741)
- [Diethylnitrosamine co-treated with Clofibric Acid] affects the expression of PEX13 mRNA (PMID 17602206)
- [Diethylnitrosamine co-treated with Clofibric Acid] affects the expression of PEX14 mRNA (PMID 17602206)
- [Diethylnitrosamine co-treated with beta-Naphthoflavone] results in increased expression of PF4 mRNA (PMID 18164116)
- [Diethylnitrosamine co-treated with Thioacetamide] results in decreased expression of PFKFB1 mRNA (PMID 28943392)
- [Diethylnitrosamine co-treated with beta-Naphthoflavone] results in increased expression of PFKL mRNA (PMID 18164116)
- [Diethylnitrosamine co-treated with caffeic acid phenethyl ester] results in decreased expression of PFKP mRNA (PMID 20360939)
- [Diethylnitrosamine co-treated with Clofibric Acid] affects the expression of PFN1 mRNA (PMID 17602206)
- [Diethylnitrosamine co-treated with Clofibric Acid] affects the expression of PGAM1 mRNA (PMID 17602206)
- [Diethylnitrosamine co-treated with Phenobarbital] results in decreased methylation of PGAM1 promoter (PMID 25374375)
- [Diethylnitrosamine co-treated with Phenobarbital] results in increased expression of PGAM1 mRNA (PMID 25374375)
- [Diethylnitrosamine co-treated with beta-Naphthoflavone] results in decreased expression of PGPEP1 mRNA (PMID 18164116)
- [Phenobarbital co-treated with Diethylnitrosamine] results in increased expression of PHB1 protein (PMID 20935162)
- [Phenobarbital co-treated with Diethylnitrosamine] results in increased expression of PHB2 protein (PMID 20935162)
- [Diethylnitrosamine co-treated with Thioacetamide] results in increased expression of PHGDH mRNA (PMID 28943392)
- caffeic acid phenethyl ester inhibits the reaction [Diethylnitrosamine results in decreased expression of PHKG2 mRNA] (PMID 20360939)
- [Diethylnitrosamine co-treated with beta-Naphthoflavone] results in decreased expression of PHLDA3 mRNA (PMID 18164116)
- [2-Acetylaminofluorene co-treated with Diethylnitrosamine] results in decreased expression of PHYH mRNA (PMID 16158176)
- [Diethylnitrosamine co-treated with 2-Acetylaminofluorene] results in decreased expression of PHYH mRNA (PMID 14656948)
- [Diethylnitrosamine co-treated with Clofibric Acid] affects the expression of PIAS1 mRNA (PMID 17602206)
- [Diethylnitrosamine co-treated with caffeic acid phenethyl ester] results in decreased expression of PIAS2 mRNA (PMID 20360939)
- [Diethylnitrosamine co-treated with Clofibric Acid] affects the expression of PICALM mRNA (PMID 17602206)
- [Diethylnitrosamine co-treated with Clofibric Acid] affects the expression of PIGP mRNA (PMID 17602206)
- Hesperidin inhibits the reaction [Diethylnitrosamine results in increased expression of PIK3R1 protein] (PMID 30779474)
- neferine inhibits the reaction [Diethylnitrosamine results in increased expression of PIK3R1 mRNA] (PMID 30423403)
- [Diethylnitrosamine co-treated with Thioacetamide] results in increased expression of PILRA mRNA (PMID 28943392)
- [indole-3-carbinol co-treated with Diethylnitrosamine co-treated with Acetylcysteine] results in decreased expression of PIM1 mRNA (PMID 22129741)
- [indole-3-carbinol co-treated with Diethylnitrosamine co-treated with Acetylcysteine] results in decreased expression of PIP mRNA (PMID 22129741)
- [Diethylnitrosamine co-treated with beta-Naphthoflavone] results in increased expression of PIP4K2C mRNA (PMID 18164116)
- [Diethylnitrosamine co-treated with beta-Naphthoflavone] results in increased expression of PITX1 mRNA (PMID 18164116)
- [indole-3-carbinol co-treated with Diethylnitrosamine co-treated with Acetylcysteine] results in decreased expression of PIWIL4 mRNA (PMID 22129741)
- [Diethylnitrosamine co-treated with Thioacetamide] results in decreased expression of PKLR mRNA (PMID 28943392)
- [Diethylnitrosamine co-treated with beta-Naphthoflavone] results in increased expression of PLA1A mRNA (PMID 18164116)
- [Diethylnitrosamine co-treated with Thioacetamide] results in increased expression of PLA1A mRNA (PMID 28943392)
- [indole-3-carbinol co-treated with Diethylnitrosamine] results in increased expression of PLA2G12A mRNA (PMID 22129741)
- [Diethylnitrosamine co-treated with beta-Naphthoflavone] results in increased expression of PLA2G7 mRNA (PMID 18164116)
- [Diethylnitrosamine co-treated with Thioacetamide] results in increased expression of PLA2G7 mRNA (PMID 28943392)
- [Diethylnitrosamine co-treated with Clofibric Acid] affects the expression of PLAA mRNA (PMID 17602206)
- [Diethylnitrosamine co-treated with beta-Naphthoflavone] results in increased expression of PLCD1 mRNA (PMID 18164116)
- [Diethylnitrosamine co-treated with caffeic acid phenethyl ester] results in decreased expression of PLCG1 mRNA (PMID 20360939)
- [Diethylnitrosamine co-treated with beta-Naphthoflavone] results in decreased expression of PLD2 mRNA (PMID 18164116)
- [Diethylnitrosamine co-treated with beta-Naphthoflavone] results in increased expression of PLEKHA4 mRNA (PMID 18164116)
- [Diethylnitrosamine co-treated with caffeic acid phenethyl ester] results in decreased expression of PLEKHA5 mRNA (PMID 20360939)
- [Diethylnitrosamine co-treated with Thioacetamide] results in decreased expression of PLEKHB1 mRNA (PMID 28943392)
- [Diethylnitrosamine co-treated with beta-Naphthoflavone] results in decreased expression of PLIN2 mRNA (PMID 18164116)
- [indole-3-carbinol co-treated with Diethylnitrosamine co-treated with Acetylcysteine] results in decreased expression of PLIN2 mRNA (PMID 22129741)
- [Diethylnitrosamine co-treated with beta-Naphthoflavone] results in increased expression of PLK mRNA (PMID 18164116)
- [indole-3-carbinol co-treated with Diethylnitrosamine] results in increased expression of PLK1 mRNA (PMID 22129741)
- [Diethylnitrosamine co-treated with beta-Naphthoflavone] results in increased expression of PLOD2 mRNA (PMID 18164116)
- [Diethylnitrosamine co-treated with Clofibric Acid] affects the expression of PLPP3 mRNA (PMID 17602206)
- [indole-3-carbinol co-treated with Diethylnitrosamine co-treated with Acetylcysteine] results in decreased expression of PLPPR1 mRNA (PMID 22129741)
- [Diethylnitrosamine co-treated with beta-Naphthoflavone] results in increased expression of PLSCR1 mRNA (PMID 18164116)
- [Diethylnitrosamine co-treated with Clofibric Acid] affects the expression of PLTP mRNA (PMID 17602206)
- [Diethylnitrosamine co-treated with Thioacetamide] results in increased expression of PMM1 mRNA (PMID 28943392)
- [Diethylnitrosamine co-treated with beta-Naphthoflavone] results in increased expression of PMP22 mRNA (PMID 18164116)
- [Diethylnitrosamine co-treated with Phenobarbital] results in decreased expression of PMVK mRNA (PMID 25374375)
- [Diethylnitrosamine co-treated with Phenobarbital] results in increased methylation of PMVK promoter (PMID 25374375)
- [Diethylnitrosamine co-treated with beta-Naphthoflavone] results in increased expression of PNOC mRNA (PMID 18164116)
- [Diethylnitrosamine co-treated with Clofibric Acid] affects the expression of PNP mRNA (PMID 17602206)
- [Diethylnitrosamine co-treated with Dietary Fats co-treated with Canrenoic Acid] results in increased expression of PNPLA2 mRNA (PMID 30298849)
- [indole-3-carbinol co-treated with Diethylnitrosamine co-treated with Acetylcysteine] results in decreased expression of PNPLA5 mRNA (PMID 22129741)
- [Diethylnitrosamine co-treated with beta-Naphthoflavone] results in decreased expression of PNRC1 mRNA (PMID 18164116)
- [indole-3-carbinol co-treated with Diethylnitrosamine co-treated with Acetylcysteine] results in decreased expression of PNRC1 mRNA (PMID 22129741)
- [Diethylnitrosamine co-treated with beta-Naphthoflavone] results in decreased expression of POLB mRNA (PMID 18164116)
- caffeic acid phenethyl ester inhibits the reaction [Diethylnitrosamine results in increased expression of POLD1 mRNA] (PMID 20360939)
- [Diethylnitrosamine co-treated with Dietary Fats co-treated with Canrenoic Acid] results in increased expression of POLDIP2 mRNA (PMID 30298849)
- [Diethylnitrosamine co-treated with Clofibric Acid] affects the expression of POLE4 mRNA (PMID 17602206)
- [Diethylnitrosamine co-treated with caffeic acid phenethyl ester] results in decreased expression of POLG mRNA (PMID 20360939)
- [Diethylnitrosamine co-treated with Clofibric Acid] affects the expression of POLG mRNA (PMID 17602206)
- [Diethylnitrosamine co-treated with Clofibric Acid] affects the expression of POLG2 mRNA (PMID 17602206)
- [Diethylnitrosamine co-treated with Clofibric Acid] affects the expression of POLR1C mRNA (PMID 17602206)
- [Diethylnitrosamine co-treated with Clofibric Acid] affects the expression of POLR1E mRNA (PMID 17602206)
- [Diethylnitrosamine co-treated with Clofibric Acid] affects the expression of POLR2F mRNA (PMID 17602206)
- [Diethylnitrosamine co-treated with Clofibric Acid] affects the expression of POLR3A mRNA (PMID 17602206)
- alogliptin inhibits the reaction [[Diethylnitrosamine co-treated with Carbon Tetrachloride] results in decreased expression of PON1 protein] (PMID 33840231)
- alogliptin promotes the reaction [taxifolin inhibits the reaction [[Diethylnitrosamine co-treated with Carbon Tetrachloride] results in decreased expression of PON1 protein]] (PMID 33840231)
- [Diethylnitrosamine co-treated with Carbon Tetrachloride] results in decreased expression of PON1 protein (PMID 33840231)
- [Diethylnitrosamine co-treated with Clofibric Acid] affects the expression of PON1 mRNA (PMID 17602206)
- [Phenobarbital co-treated with Diethylnitrosamine] results in decreased expression of PON1 protein (PMID 20935162)
- taxifolin inhibits the reaction [[Diethylnitrosamine co-treated with Carbon Tetrachloride] results in decreased expression of PON1 protein] (PMID 33840231)
- taxifolin promotes the reaction [alogliptin inhibits the reaction [[Diethylnitrosamine co-treated with Carbon Tetrachloride] results in decreased expression of PON1 protein]] (PMID 33840231)
- [Diethylnitrosamine co-treated with kojic acid co-treated with Diethylnitrosamine] results in decreased expression of PON3 mRNA (PMID 18544905)
- [Diethylnitrosamine co-treated with kojic acid] results in increased expression of PON3 mRNA (PMID 18544905)
- citral inhibits the reaction [Diethylnitrosamine results in increased expression of POR protein] (PMID 32302048)
- [Diethylnitrosamine co-treated with beta-Naphthoflavone] results in decreased expression of POR mRNA (PMID 21295105)
- [Diethylnitrosamine co-treated with beta-Naphthoflavone] results in increased expression of POR mRNA (PMID 18164116)
- [Diethylnitrosamine co-treated with Clofibric Acid] affects the expression of POR mRNA (PMID 17602206)
- [Diethylnitrosamine co-treated with kojic acid co-treated with Diethylnitrosamine] results in decreased expression of POR mRNA (PMID 18544905)
- [Diethylnitrosamine co-treated with kojic acid] results in increased expression of POR mRNA (PMID 18544905)
- [Diethylnitrosamine co-treated with beta-Naphthoflavone] results in increased expression of POU3F1 mRNA (PMID 18164116)
- [Diethylnitrosamine co-treated with beta-Naphthoflavone] results in increased expression of PPARA mRNA (PMID 18164116)
- [Diethylnitrosamine co-treated with beta-Naphthoflavone] results in increased expression of PPARD mRNA (PMID 18164116)
- [Carbon Tetrachloride co-treated with Diethylnitrosamine] results in decreased expression of PPARG mRNA (PMID 28935427)
- [Carbon Tetrachloride co-treated with Diethylnitrosamine] results in decreased expression of PPARG protein (PMID 28935427)
- [Diethylnitrosamine co-treated with Dietary Fats] results in increased expression of PPARG mRNA (PMID 30298849)
- Hesperidin inhibits the reaction [[Carbon Tetrachloride co-treated with Diethylnitrosamine] results in decreased expression of PPARG mRNA] (PMID 28935427)
- Hesperidin inhibits the reaction [[Carbon Tetrachloride co-treated with Diethylnitrosamine] results in decreased expression of PPARG protein] (PMID 28935427)
- [Diethylnitrosamine co-treated with beta-Naphthoflavone] results in decreased expression of PPIL2 mRNA (PMID 18164116)
- [Diethylnitrosamine co-treated with Clofibric Acid] affects the expression of PPIL3 mRNA (PMID 17602206)
- [indole-3-carbinol co-treated with Diethylnitrosamine] results in increased expression of PPIP5K1 mRNA (PMID 22129741)
- [Diethylnitrosamine co-treated with Clofibric Acid] affects the expression of PPM1B mRNA (PMID 17602206)
- [Diethylnitrosamine co-treated with Clofibric Acid] affects the expression of PPP1R3C mRNA (PMID 17602206)
- [Phenobarbital co-treated with Diethylnitrosamine] results in increased expression of PPP1R9A protein (PMID 20935162)
- [Diethylnitrosamine co-treated with caffeic acid phenethyl ester] results in decreased expression of PPP2R2A mRNA (PMID 20360939)
- [Diethylnitrosamine co-treated with caffeic acid phenethyl ester] results in decreased expression of PPP4C mRNA (PMID 20360939)
